MNXR204683: reaction in the MetaNetX namespace

Reaction: (8Z,11Z,14Z,17Z)-eicosatetraenoyl-CoA + (S)-carnitine = arachidonoyl-L-carnitine + CoA
Mass and charge balanced.
Compounds:
- (8Z,11Z,14Z,17Z)-eicosatetraenoyl-CoA (MNXM1104574; chebi:74265), C41H62N7O17P3S, charge -4, SMILES CC/C=C\C/C=C\C/C=C\C/C=C\CCCCCCC(=O)SCCNC(=O)CCNC(=O)[C@H](O)C(C)(C)COP(=O)([O-])OP(=O)([O-])OC[C@H]1O[C@@H](N2C=NC3=C2N=CN=C3N)[C@H](O)[C@@H]1OP(=O)([O-])[O-]
- (S)-carnitine (MNXM1105736; chebi:11060), C7H15NO3, charge 0, SMILES C[N+](C)(C)C[C@@H](O)CC(=O)[O-]
- arachidonoyl-L-carnitine (MNXM42492; chebi:189711), C27H45NO4, charge 0, SMILES CCCCC/C=C\C/C=C\C/C=C\C/C=C\CCCC(=O)O[C@H](CC(=O)[O-])C[N+](C)(C)C
- CoA (MNXM727276; chebi:57287), C21H32N7O16P3S, charge -4, SMILES CC(C)(COP(=O)([O-])OP(=O)([O-])OC[C@H]1O[C@@H](N2C=NC3=C2N=CN=C3N)[C@H](O)[C@@H]1OP(=O)([O-])[O-])[C@@H](O)C(=O)NCCC(=O)NCCS

The same reaction in each source database:
- VMH EICOSTETCPT1: L-Carnitine + eicosatetranoyl coenzyme A => Coenzyme A + Eicosatetranoyl carnitine
- VMH EICOSTETCPT2: Coenzyme A + Eicosatetranoyl carnitine => L-Carnitine + eicosatetranoyl coenzyme A
- VMH HMR_2864: L-Carnitine + eicosatetranoyl coenzyme A => Coenzyme A + Eicosatetranoyl carnitine
